Organism: Homo sapiens

Receptors in cell-cell communication lists:
PTGIR (Prostacyclin receptor): listed by CellChatDB v2; Prostaglandin signalling; non-protein signaling; PMID 34949672, 21508345

Ligand: PGI2 (made or released through PTGIS)